MNXR147230: acyl-CoA:1-acyl-sn-glycero-3-phosphocholine O-acyltransferase

Reaction: 1-Acyl-sn-glycero-3-phosphocholine + Acyl-CoA = phosphatidylcholine(1+) + CoA
Not balanced or not checked.
Compounds:
- 1-Acyl-sn-glycero-3-phosphocholine (MNXM1107998; keggC:C04230), C9H20NO7P*, charge 1, SMILES [*]C(=O)OCC(O)COP(=O)(O)OCC[N+](C)(C)C
- Acyl-CoA (MNXM729259; keggC:C00040), C22H35N7O17P3S*, charge 0, SMILES [*]C(=O)SCCNC(=O)CCNC(=O)[C@H](O)C(C)(C)COP(=O)(O)OP(=O)(O)OC[C@H]1O[C@@H](N2C=NC3=C2N=CN=C3N)[C@H](O)[C@@H]1OP(=O)(O)O
- phosphatidylcholine(1+) (MNXM726687; chebi:49183), C10H19NO8P*2, charge 1, SMILES [*]C(=O)OCC(COP(=O)(O)OCC[N+](C)(C)C)OC([*])=O
- CoA (MNXM727276; chebi:57287), C21H32N7O16P3S, charge -4, SMILES CC(C)(COP(=O)([O-])OP(=O)([O-])OC[C@H]1O[C@@H](N2C=NC3=C2N=CN=C3N)[C@H](O)[C@@H]1OP(=O)([O-])[O-])[C@@H](O)C(=O)NCCC(=O)NCCS
EC numbers: 2.3.1.23 (1-acylglycerophosphocholine O-acyltransferase)

The same reaction in each source database:
- KEGG R01318 (acyl-CoA:1-acyl-sn-glycero-3-phosphocholine O-acyltransferase): Acyl-CoA + 1-Acyl-sn-glycero-3-phosphocholine <=> CoA + Phosphatidylcholine
